AR-SMAD3 complex
Homo sapiens, CORUM

SMAD3, a key component in the TGF signaling cascade modulates androgen receptor (AR)-mediated transcription. Depending on the experimental setting and the target gene studied, SMAD3 can act as an AR coactivator or corepressor. Moreover, ligand-bound AR inhibits TGF-transcriptional responses through selectively repressing SMAD3 signaling (PMID: 17940184). The androgen receptor associates with SMAD3 independent of ligand.

Functions: nucleus; regulation of DNA-templated transcription; response to testosterone; cellular response to steroid hormone stimulus
Drugs: Using luciferase reporter gene experiments in LNCaP and NRP-154 cells, it was shown that (the non-FDA approved drug) dihydrotestosterone (DHT) decreases the activity of the AR-SMAD3 complex (PMID: 11707452). However, depending on the experimental setting, the complex can activate or repress transcription activity (PMID: 12226080).
Cell line: NRP-154 cells
Purification: coimmunoprecipitation; electrophoretic mobility shift assay
Reference: PMID 11707452

Subunits (2):
- AR (androgen receptor): Androgen receptor
- SMAD3 (SMAD family member 3): Mothers against decapentaplegic homolog 3
